Automatic matches of the figure's words to Homo sapiens gene names (unchecked): C1S, C4A, C4B
Automatic matches of the figure's words to Mus musculus gene names (unchecked): C4bp, C4a, C4b

Caption: Proposed mechanism of evasion of DENV and DENV-infected cells from classical and lectin pathway-mediated complement attack in the host. NS1 protein released by DENV-infected cells activates the classical pathway of complement activation resulting in the formation of a tri-partite C1S-NS1-C4 complex. C4 undergoes enzymatic cleavage forming C4a (anaphylatoxin and chemotaxin) and C4b present in the fluid phase becomes susceptible to spontaneous hydrolysis attributing to paucity of C4 in the circulation (). NS1 recruits C4BP and binds with it leading to subsequent recruitment of C4b to engage with the NS1-C4BP complex to allow the ‘stepping-in’ of factor I. Factor I is a negative regulator of complement activation that cleaves C4b into C4c and C4d fragments to limit the classical as well as the lectin pathways (). Competitive binding of NS1 to MBL prevents recognition of DENV by MBL that protects DENV from neutralization by MBL.
Paper: Dengue Infection - Recent Advances in Disease Pathogenesis in the Era of COVID-19. Yean Kong Yong, et al. Front Immunol. 2022;13:889196. PMC9299105, F2
Pathway figure: Dengue Infection - Recent Advances in Disease Pathogenesis in the Era of COVID-19
